Lipoprotein biosynthesis (diacylglyceryl transfer) in Janthinobacterium sp. (strain Marseille) (Minibacterium massiliensis)

Class: Protein modification

Member: Phosphatidylglycerol--prolipoprotein diacylglyceryl transferase, gene lgt (mma_0650), UniProt A6SVP3, EC 2.5.1.145
  L-cysteinyl-[prolipoprotein] + a 1,2-diacyl-sn-glycero-3-phospho-(1'-sn-glycerol) = an S-1,2-diacyl-sn-glyceryl-L-cysteinyl-[prolipoprotein] + sn-glycerol 1-phosphate + H(+) [RHEA:56712]
  Location: Cell inner membrane; Multi-pass membrane protein
  Evidence for the pathway: by sequence model
